# phospholipase A1/A2
KEGG ortholog K01058
Symbol: pldA
EC: 3.1.1.32, 3.1.1.4

[Reactions catalysed]
Phosphatidylcholine + H2O <=> 1-Acyl-sn-glycero-3-phosphocholine + Fatty acid (R01315)
Phosphatidylcholine + H2O <=> 2-Acyl-sn-glycero-3-phosphocholine + Fatty acid (R01316)
Phosphatidylcholine + H2O <=> 1-Acyl-sn-glycero-3-phosphocholine + Arachidonate (R01317)
Phosphatidylethanolamine + H2O <=> 1-Acyl-sn-glycero-3-phosphoethanolamine + Fatty acid (R02053)
Phosphatidylethanolamine + H2O <=> 2-Acyl-sn-glycero-3-phosphoethanolamine + Fatty acid (R02054)
Phosphatidylserine + H2O <=> 2-Acyl-sn-glycero-3-phosphoserine + Fatty acid (R04034)
Phosphatidylcholine + H2O <=> 1-Acyl-sn-glycero-3-phosphocholine + Linoleate (R07064)
O-1-Alk-1-enyl-2-acyl-sn-glycero-3-phosphoethanolamine + H2O <=> 1-(1-Alkenyl)-sn-glycero-3-phosphoethanolamine + Carboxylate (R07379)
1-Radyl-2-acyl-sn-glycero-3-phosphocholine + H2O <=> 1-Organyl-2-lyso-sn-glycero-3-phosphocholine + Carboxylate (R07387)
Phosphatidylcholine + H2O <=> 1-Acyl-sn-glycero-3-phosphocholine + (9Z,12Z,15Z)-Octadecatrienoic acid (R07859)
Phosphatidylcholine + H2O <=> 2-Acyl-sn-glycero-3-phosphocholine + (9Z,12Z,15Z)-Octadecatrienoic acid (R07860)

[Pathways]
Glycerophospholipid metabolism (map00564)
Ether lipid metabolism (map00565)
Arachidonic acid metabolism (map00590)
Linoleic acid metabolism (map00591)
alpha-Linolenic acid metabolism (map00592)
Metabolic pathways (map01100)
Biosynthesis of secondary metabolites (map01110)

[Functional classification]
Enzymes > 3. Hydrolases > 3.1  Acting on ester bonds > 3.1.1  Carboxylic-ester hydrolases > 3.1.1.4  phospholipase A2
Enzymes > 3. Hydrolases > 3.1  Acting on ester bonds > 3.1.1  Carboxylic-ester hydrolases > 3.1.1.32  phospholipase A1

[Genes in model organisms]
Escherichia coli K-12 MG1655: pldA

[Cross-references]
COG: COG2829
GO: 0008970 0004623

[References]
Homma H et al. The DNA sequence encoding pldA gene, the structural gene for detergent-resistant phospholipase A of E. coli. J Biochem 96:1655-64 (1984) PMID:6397464
